Organism: Homo sapiens
Cofactors: Heme
EC: 1.14.15.6

Reactions catalysed:
20a,22b-Dihydroxycholesterol + Oxygen + 2 Hydrogen Ion + 2 Reduced adrenal ferredoxin => Pregnenolone + 4-Methylpentanal + 2 Water + 2 Oxidized adrenal ferredoxin
17a,20a-Dihydroxycholesterol + Oxygen + Hydrogen Ion + Reduced adrenal ferredoxin => 17a-Hydroxypregnenolone + 4-Methylpentanal + Water + Oxidized adrenal ferredoxin
22b-Hydroxycholesterol + Oxygen + Hydrogen Ion + Reduced adrenal ferredoxin => 20a,22b-Dihydroxycholesterol + Water + Oxidized adrenal ferredoxin
Cholesterol + Oxygen + Hydrogen Ion + Reduced adrenal ferredoxin => 22b-Hydroxycholesterol + Water + Oxidized adrenal ferredoxin
20α-Hydroxycholesterol + Oxygen + Hydrogen Ion + Reduced adrenal ferredoxin => 20a,22b-Dihydroxycholesterol + Water + Oxidized adrenal ferredoxin
Cholesterol + Oxygen + Hydrogen Ion + Reduced adrenal ferredoxin => 20α-Hydroxycholesterol + Water + Oxidized adrenal ferredoxin
Cholesterol => Pregnenolone

Function:
Catalyzes the side-chain cleavage reaction of cholesterol to pregnenolone.

Enzyme or complex: Cholesterol side-chain cleavage enzyme, mitochondrial (CYP11A1, UniProt P05108)